Pathway figure: Effects of TSP2 and growth factors on cell cycle progression and apoptosis in microvascular ECs
Paper: Thrombospondin 2 Inhibits Microvascular Endothelial Cell Proliferation by a Caspase-independent Mechanism. Lucas C. Armstrong, et al. Mol Biol Cell. 2002 Jun;13(6):1893-1905. PMC117612, F9
Text mining of the figure suggests these Homo sapiens genes: CASP2, CASP3, CASP1, CASP14, CASP8, FGFR3, CASP10, CASP4, FGFRL1, FGF2, FGFR1, THBS2, FGFR4, CASP7, VEGFA, CASP12, CASP9, CASP6, CASP5, FGFR2, KDR

Caption: Schematic diagram of the effects of TSP2 and growth factors on cell cycle progression and apoptosis in microvascular ECs. Fibroblast-derived TSP2 binds to one or more cellular receptors on microvascular ECs and activates three separate pathways. The first results in inhibition of cell cycle progression mediated by VEGF-A and FGF2. The second pathway, likely similar to that described for TSP1 (), results in activation of caspases. TSP2-mediated activation of caspases is inhibited by the cytoprotective functions of VEGF-A and FGF2. However, this pathway is not activated by TSP2 to the extent that it causes apoptotic cell death. A third pathway results in TSP2-induced, caspase-independent cell death that is inhibited by VEGF-A, but not by a combination of bFGF, IGF-1, and EGF.
